Succinylcholine
Canis lupus familiaris, Comparative Toxicogenomics Database, MeSH D013390

Interactions in context:
- BCHE protein results in increased hydrolysis of Succinylcholine (PMID 4985882)
- Succinylcholine inhibits the reaction [BCHE protein results in increased hydrolysis of butyrylcholine] (PMID 4985882)
